MNXR193700: reaction in the MetaNetX namespace

Reaction: UDP-3-acetamido-2-amino-2,3-dideoxy-alpha-D-glucuronate (MNXM1132756) + acetate (MNXM26) = UDP-2,3-diacetamido-2,3-dideoxy-alpha-D-glucuronate (MNXM5974) + H2O (WATER)
Mass and charge balanced.
EC numbers: 3.5.1

The same reaction in each source database:
- MetaCyc RXN-22154: UDP-2,3-diacetamido-2,3-dideoxy-alpha-D-glucuronate + H2O => UDP-3-acetamido-2-amino-2,3-dideoxy-alpha-D-glucuronate + acetate
